One subsystem of iAF1260b, a genome-scale metabolic model of Escherichia coli str. K-12 substr. MG1655: 1 reaction and 1 gene.
The model file names no subsystems; reactions are grouped by the subsystem or pathway that their identifiers have in BiGG, VMH, KEGG or MetaCyc, so a group may be only a fragment of its pathway.

1. Betaine-aldehyde dehydrogenase, EC 1.2.1.8
   Betaine aldehyde + H2O + Nicotinamide adenine dinucleotide → Glycine betaine + 2 H+ + Nicotinamide adenine dinucleotide - reduced  (cytosol)
   Genes: betB
   Rhea 15305, 15306; KEGG R02565; MetaNetX MNXR96237

Subsystem: Glycine, serine and threonine metabolism